MNXR145390: L-amino acid ligase (thr-gly)

Reaction: L-threonine + glycine + ATP = ADP + Thr-Gly + phosphate
Not balanced or not checked.

The same reaction in each source database:
- ModelSEED rxn09930 (L-amino acid ligase (thr-gly); LAAL4): ATP + Glycine + L-Threonine = ADP + Phosphate + H+ + Thr-Gly
